Members of one enzyme class:

- Transferred entry: 7.1.1.6 (plastoquinol--plastocyanin reductase)

These make up enzyme class EC 1.10.9.-: Oxidoreductases > Acting on diphenols and related substances as donors > With a copper protein as acceptor.
